RAB7A: innate immunity interactions
Curated in InnateDB. Organism: Homo sapiens.

- EED interacts with RAB7A (physical association). anti bait coimmunoprecipitation, epithelial cell, prostate gland, PMID 24457600; affinity chromatography technology, PMID 24457600